Compound: Muscarine
KEGG compound C07473

[Properties]
* Formula: C9H20NO2
* Exact mass: 174.1494
* Mol weight: 174.26

[Pathways]
* Cholinergic and anticholinergic drugs (map07220)

[Classification]
* Natural toxins > Fungal toxins > Mushroom toxins > Alkaloids

[Cross-references]
* CAS: 300-54-9
* PubChem: 9676
* KNApSAcK: C00001422
* NIKKAJI: J13.471F
